Organism: Thermoanaerobacter pseudethanolicus (strain ATCC 33223 / 39E) (Clostridium thermohydrosulfuricum)

Member: Bifunctional protein GlmU, gene glmU (Teth39_0161), UniProt B0KBF5, EC 2.7.7.23, 2.3.1.157
  alpha-D-glucosamine 1-phosphate + acetyl-CoA = N-acetyl-alpha-D-glucosamine 1-phosphate + CoA + H(+) [RHEA:13725]
  N-acetyl-alpha-D-glucosamine 1-phosphate + UTP + H(+) = UDP-N-acetyl-alpha-D-glucosamine + diphosphate [RHEA:13509]
  Cofactors: Mg(2+)
  Location: Cytoplasm
  Evidence for the pathway: by sequence model

Pathway: LPS lipid A biosynthesis (bacterial outer membrane biogenesis) in Thermoanaerobacter pseudethanolicus (strain ATCC 33223 / 39E) (Clostridium thermohydrosulfuricum).
